unm_tj266c (ZFIN:ZDB-GENE-070117-137)
Organism: Danio rerio
Type: Gene Ontology causal activity model

Annotated activities:
- ZDB-GENE-070117-137 acts causally upstream of or within developmental pigmentation [mutant phenotype: PMID 9007256]